MNXR147237: CDP-choline:1,2-diacyl-sn-glycerol cholinephosphotransferase

Reaction: CDP-choline (MNXM1103046) + 1,2-Diacyl-sn-glycerol (MNXM738570) = CMP (MNXM1103302) + phosphatidylcholine(1+) (MNXM726687)
Mass and charge balanced.
Compounds:
- CDP-choline (MNXM1103046; chebi:58779), C14H25N4O11P2, charge -1, SMILES C[N+](C)(C)CCOP(=O)([O-])OP(=O)([O-])OC[C@H]1O[C@@H](N2C=CC(N)=NC2=O)[C@H](O)[C@@H]1O
- 1,2-Diacyl-sn-glycerol (MNXM738570; keggC:C00641), C5H6O5*2, charge 0, SMILES [*]C(=O)OCC(CO)OC([*])=O
- CMP (MNXM1103302; chebi:60377), C9H12N3O8P, charge -2, SMILES NC1=NC(=O)N([C@@H]2O[C@H](COP(=O)([O-])[O-])[C@@H](O)[C@H]2O)C=C1
- phosphatidylcholine(1+) (MNXM726687; chebi:49183), C10H19NO8P*2, charge 1, SMILES [*]C(=O)OCC(COP(=O)(O)OCC[N+](C)(C)C)OC([*])=O
EC numbers: 2.7.8.2 (diacylglycerol cholinephosphotransferase)

The same reaction in each source database:
- KEGG R01321 (CDP-choline:1,2-diacyl-sn-glycerol cholinephosphotransferase): CDP-choline + 1,2-Diacyl-sn-glycerol <=> CMP + Phosphatidylcholine
